Branched-Chain Amino Acids Catabolism Pathway Regulation Plays a Critical Role in the Improvement of Leukopenia Induced by Cyclophosphamide in 4T1 Tumor-Bearing Mice Treated With Lvjiaobuxue Granule
Branched-Chain Amino Acids Catabolism Pathway Regulation Plays a Critical Role in the Improvement of Leukopenia Induced by Cyclophosphamide in 4T1 Tumor-Bearing Mice Treated With Lvjiaobuxue Granule. Jun-sheng Tian, et al. Front Pharmacol. 2021;12:657047. PMC8573099, F7

“Active ingredients-targets-differential metabolites” regulatory network of LBG. Yellow nodes represent the active ingredients, green nodes represent the targets, and pink nodes represent differential metabolites.

Possible Homo sapiens genes, matched automatically to the figure's text: PLA2G4A, BCAT2, ACAA2, TPSB2, CTH, GAD2, HK1, YARS2, IMPA2, GCK, EIF4EBP3, LDHB, DLD, SDS, PAH, HADHA
